Smad-dependent and Smad-independent pathways of TGFB signaling associated with EndMT
A Potential Link Between Oxidative Stress and Endothelial-to-Mesenchymal Transition in Systemic Sclerosis. Duong Thi Bich Thuan, et al. Front Immunol. 2018;9:1985. PMC6156139, Figure 2

Smad-dependent and Smad-independent pathways of TGF-β signaling associated with EndMT. Transforming growth fator-β (TGF-β) signaling activates the downstream signal transduction cascades, Smad and non-Smad pathways. TGF-β binds the TGF-β type II receptor (TGF-βRII), which recruits and activates the type I TGF-β receptor. TGF-βRI in turn phosphorylates Smad2/3, which forms a complex with Smad 4. In addition, TGF-β activates Smad-independent pathways. Activation of Smad-independent TGF-β pathway causes phosphorylation of GSK-3β mediated by PKC-δ and c-Abl. Phosphorylation of GSK-3β causes its own inhibition which then allows Snail-1 to enter the nucleus. TGF-β/Smad-dependent and Smad-independent pathways upregulate the transcription of TGF-β target genes such as α-smooth muscle actin (α-SMA), fibronectin and type I collagen, as well as the transcription factor Snail-1 involved in EndMT. EndMT leads to the transdifferentation of ECs into mesenchymal cells, which subsequently transform into myofibroblasts, therefore contributing to the progression of fibrotic diseases. ERK, extracellular signal-regulated kinase; JNK, jun N-terminal kinase; p38 MAPK, p38 mitogen-activated protein kinases; PKC-δ, protein kinase C δ; c-Abl, c-Abl protein kinase; GSK-3β, Glycogen synthase kinase 3β.

Text mining of the figure suggests these Homo sapiens genes: SMAD2, SMAD3, SMURF2, SMURF1, GSK3B
